RHEA:10176: beta-methylindole-3-pyruvate reductase

Enzyme classification: EC 1.1.1.397, beta-methylindole-3-pyruvate reductase
Equation: (2S,3R)-2-hydroxy-3-(indol-3-yl)butanoate + NAD(+) = (R)-3-(indol-3-yl)-2-oxobutanoate + NADH + H(+)
Left side:
- (2S,3R)-2-hydroxy-3-(indol-3-yl)butanoate [indolmycenate]: CHEBI:131783; formula C12H12NO3, charge -1; SMILES C[C@H](c1c[nH]c2ccccc12)[C@H](O)C(=O)[O-]
- NAD(+) [NAD(1−)]: CHEBI:57540; formula C21H26N7O14P2, charge -1; SMILES NC(=O)c1ccc[n+]([C@@H]2O[C@H](COP(=O)([O-])OP(=O)([O-])OC[C@H]3O[C@@H](n4cnc5c(N)ncnc54)[C@H](O)[C@@H]3O)[C@@H](O)[C@H]2O)c1
Right side:
- (R)-3-(indol-3-yl)-2-oxobutanoate [(R)-3-(indol-3-yl)-2-oxobutyrate]: CHEBI:91180; formula C12H10NO3, charge -1; SMILES C[C@@H](C(=O)C(=O)[O-])c1c[nH]c2ccccc12
- NADH [NADH(2−)]: CHEBI:57945; formula C21H27N7O14P2, charge -2; SMILES NC(=O)C1=CN([C@@H]2O[C@H](COP(=O)([O-])OP(=O)([O-])OC[C@H]3O[C@@H](n4cnc5c(N)ncnc54)[C@H](O)[C@@H]3O)[C@@H](O)[C@H]2O)C=CC1
- H(+) [hydron]: CHEBI:15378; formula H, charge 1; SMILES [H+]
Reaction SMILES (left to right): C[C@H](/C1=C/NC2=CC=CC=C21)[C@H](O)C(=O)[O-].NC(=O)C1=CC=C[N+]([C@@H]2O[C@H](COP(=O)([O-])OP(=O)([O-])OC[C@H]3O[C@@H](N4C=NC5=C4N=CN=C5N)[C@H](O)[C@@H]3O)[C@@H](O)[C@H]2O)=C1>>C[C@@H](C(=O)C(=O)[O-])/C1=C/NC2=CC=CC=C21.NC(=O)C1=CN([C@@H]2O[C@H](COP(=O)([O-])OP(=O)([O-])OC[C@H]3O[C@@H](N4C=NC5=C4N=CN=C5N)[C@H](O)[C@@H]3O)[C@@H](O)[C@H]2O)C=CC1.[H+]
Status: approved, chemically balanced.
Gene Ontology function: GO:0102443 L-2-hydroxycarboxylate dehydrogenase (NAD+) activity
Cross-references: MetaCyc RXN-17529; KEGG R11336
Specific form of: a (2S)-2-hydroxycarboxylate + NAD(+) = a 2-oxocarboxylate + NADH + H(+) (RHEA:34555)

Enzymes curated in Swiss-Prot (1 proteins, 1 organisms):
- Streptomyces griseus: ind2, Beta-methylindole-3-pyruvate reductase (A0A0D4BSN8; experimental; PMID:25730866)

Literature: PMID:25730866
